A KEGG reference pathway (all organisms)

Interactions and regulation
* Key: -> activation, -| inhibition, => induced expression, =| repressed expression, --- binding, -+- dissociation, ..> indirect effect, -/- lost interaction, ... state change.
* luxS is linked to the complex of luxQ + luxP via AI-2
* the complex of luxQ + luxP -> luxU (phosphorylation)
* luxU -> luxO (phosphorylation)
* luxO => qrr
* qrr => aphA
* qrr =| hapR
* qrr --- hfq
* aphA =| hapR
* hapR => luxR
* ainS is linked to luxN via N-(3-Hydroxybutanoyl)-L-homoserine lactone
* luxN -> luxU (phosphorylation)
* cqsA is linked to cqsS via CAI-1
* cqsS -> luxU (phosphorylation)
* agrD is linked to agrC via AIP-1/AIP-2/AIP-3
* agrC -> agrA (phosphorylation)
* agrA => agrA; agrC; agrD; agrB; hld; psmA1_2/psmA3; psmB; rnaIII
* luxI is linked to luxR via N-Acyl-L-homoserine lactone
* luxR => luxI; luxR; luxA; luxB; luxC; luxD; luxE; luxG
* lasI is linked to lasR via N-3-Oxo-dodecanoyl-L-homoserine lactone
* lasR => lasI; pqsH; pqsA; pqsB; pqsC; pqsD; pqsE; trpE; trpG; mvfR; rhlI; rhlR
* lasR ..> lasA; lasB; lecA; lecB
* mvfR => pqsA; pqsB; pqsC; pqsD; pqsE; trpE; trpG; mvfR; rhlI; rhlR
* mvfR ..> lasA; lasB; lecA; lecB
* agrD is linked to agrC2 via AgrD1 peptide
* agrC2 -> agrA2 (phosphorylation)
* agrA2 ..> tcdAB
* rhlI is linked to rhlR via N-Butyryl-L-homoserine lactone
* rhlR =| pqsA; pqsB; pqsC; pqsD; pqsE; trpE; trpG; mvfR
* rhlR => rhlI; rhlR; rhlA; rhlB; rfbF
* rhlR ..> lasA; lasB; lecA; lecB
* comC is linked to comD via CSP/CSP
* comD -> comE (phosphorylation)
* comE => comC; comD; comE; nlmA; nlmB; blpL; nlmC; nlmD
* comE -> comX1_2 (indirect effect)
* Oxygen -> ciaH
* ciaH -> ciaR (phosphorylation)
* ciaR =| comC; comD; comE
* rhlR => phzA_B; aroF; phzD; phzE; phzF; phzG
* comR => comX1_2
* qseC -> qseB; kdpE; glrR (phosphorylation)
* glrR -> stxB; tccP (indirect effect)
* glrR =| fusK; fusR (indirect effect)
* kdpE => ler
* ler -> glrR; stxA (indirect effect)
* qseB => flhD; flhC
* qseB =| fusK; fusR
* glrK -> glrR (phosphorylation)
* blpC is linked to agrC via Blp
* agrA => blpA; blpB; blpC
* luxS is linked to R-THMF (relation type not given)
* R-THMF is linked to (4S)-4-Hydroxy-5-phosphooxypentane-2,3-dione and lsrR (relation type not given)
* lsrR =| lsrA; lsrB; lsrC; lsrD; lsrF; lsrG; lsrK; lsrR
* fusK -> fusR (phosphorylation)
* fusR =| ler
* sdiA => gadB; gadC
* lacD -| ropB
* ropB => speB
* bjaI is linked to bjaR1 via N-(4-Coumaroyl)-L-homoserine lactone
* bjaR1 => bjaI
* cinI is linked to cinR and bisR via N-(3-Hydroxy-7-cis-tetradecenoyl)homoserine lactone
* cinR => cinI
* bisR => traR
* bisR =| cinI
* prgQ is linked to prgX via iCF10
* prgX => prgQ
* yidC is linked to prgX via cCF10
* traI is linked to traR via N-(3-Oxooctanoyl)homoserine lactone
* traR => traI; trbB group (trbB, trbC, trbD, trbE, trbJ, trbK, trbL, trbF, trbG, trbH, trbI)
* raiI is linked to raiR via N-Hexanoyl-L-homoserine lactone/N-Heptanoylhomoserine lactone/N-Octanoyl-L-homoserine lactone
* raiR => raiI
* iad1 is linked to traA via iAD1
* traA =| iad1; traE1
* traE1 -> asa1
* cad is linked to traA via cAD1
* bjaR1 => rhiA; rhiB; rhiC
* accR =| traR
* traM -| traR
* traR => traM
* cylLL is linked to cylR1 (relation type not given)
* cylR1 -| cylR2 (indirect effect)
* cylR2 =| cylLL; cylLS; cylM; cylB; serine protease
* cylLS is linked to cylR1 (relation type not given)
* agrB is linked to agrC via GBAP
* agrA => gelE; sspA
* Succinate semialdehyde -| blcR
* blcR =| ahlD
* comX is linked to comP via ComX pheromone
* comP -> comA (phosphorylation)
* comA => comS; srfAA; srfAB; srfAC; srfATE
* comA -| rapF
* comS -> comK (indirect effect)
* expI is linked to expR via N-(3-Oxohexanoyl)-L-homoserine lactone/N-(3-Oxooctanoyl)homoserine lactone
* expR => expI; expR; cpmA group (cpmA, cpmB, cpmC, cpmD, cpmE); pel
* expR =| expR; rcsA
* phrC is linked to rapC and rapB via PhrC pentapeptide/PhrF pentapeptide/PhrK pentapeptide
* rapB -| spo0F (dephosphorylation)
* spo0F -> spo0A (phosphorylation)
* rapC -| comA
* phrF is linked to rapF via PhrC pentapeptide/PhrF pentapeptide/PhrK pentapeptide
* phrK is linked to rapK via PhrC pentapeptide/PhrF pentapeptide/PhrK pentapeptide
* rapK -| comA
* phrG is linked to rapG via PhrC pentapeptide/PhrF pentapeptide/PhrK pentapeptide
* rapG -| comA; degU
* phrH is linked to rapH via PhrC pentapeptide/PhrF pentapeptide/PhrK pentapeptide
* rapH -| comA; degU
* rapH -| spo0F (dephosphorylation)
* phrA is linked to rapA via PhrC pentapeptide/PhrF pentapeptide/PhrK pentapeptide
* rapA -| spo0F (dephosphorylation)
* phrE is linked to rapE via PhrC pentapeptide/PhrF pentapeptide/PhrK pentapeptide
* rapE -| spo0F (dephosphorylation)
* spo0B -> spo0A (phosphorylation)
* rhlI is linked to solR via N-Octanoyl-L-homoserine lactone
* solR => rhlI; cciI; cciR
* solR ..> zmpA; zmpB; aidA; bapA; bcl
* cciI is linked to cciR via N-Hexanoyl-L-homoserine lactone
* cciR =| rhlI; cciI; cciR; cepR2
* cciR ..> zmpA; zmpB; aidA; bapA; bcl
* cepR2 ..> zmpA; zmpB; aidA; bapA; bcl
* rpfF is linked to gmr via cis-2-Dodecenoic acid
* gmr ..> zmpA; zmpB; aidA; bapA; bcl
* papR is linked to plcR via PapR peptide
* plcR => plcR; papR; plc; hblAB/hblC/hblD; nheA/nheBC; nprB; nprR
* ACSL is linked to rpfC via cis-11-Methyl-2-dodecenoic acid
* rpfC -> rpfG (phosphorylation)
* rpfG ..> xagA; xagB; xagC; gmuG
* nprX is linked to nprR via NprX peptide
* rpfF is linked to rpfC via cis-11-Methyl-2-dodecenoic acid
* crp => zur; fhrR
* nisA is linked to nisK (relation type not given)
* nisK -> nisR (phosphorylation)
* nisR => nisA; lanB; lanC; nisT; nisP; nisK; nisR; nisI; nisF; nisE; nisG/epiG
* solR => qsmR; toxJ
* toxJ => toxA; toxC; ribA; toxD; ribD; TC.BAT2; mexH; mexI; oprM
* qsmR => flhC; flhD
* cviI is linked to cviR via N-Hexanoyl-L-homoserine lactone
* cviR => cviI; vioA; vioB; vioC; vioD; vioE
* sinI is linked to sinR via N-Acyl-L-homoserine lactone
* sinR => sinI

Orthologs on the map
* alkanal monooxygenase alpha chain (luxA, K00494) [EC 1.14.14.3]
* phospholipase C (plc, K01114) [EC 3.1.4.3]
* mannan endo-1,4-beta-mannosidase (gmuG, K01218) [EC 3.2.1.78]
* glutamyl endopeptidase (sspA, K01318) [EC 3.4.21.19]
* streptopain (speB, K01364) [EC 3.4.22.10]
* pseudolysin (lasB, K01399) [EC 3.4.24.26]
* GTP cyclohydrolase II (ribA, RIB1, K01497) [EC 3.5.4.25]: budding yeast RIB1; E. coli ribA
* glutamate decarboxylase (gadB, gadA, K01580) [EC 4.1.1.15]: human GAD1, GAD2; budding yeast GAD1; E. coli gadB, gadA
* 3-deoxy-7-phosphoheptulonate synthase (aroF, aroG, K01626) [EC 2.5.1.54]: budding yeast ARO4, ARO3; E. coli aroG, aroH, aroF
* tagatose 1,6-diphosphate aldolase (lacD, K01635) [EC 4.1.2.40]
* anthranilate synthase component I (trpE, K01657) [EC 4.1.3.27]: budding yeast TRP2; E. coli trpE
* anthranilate synthase component II (trpG, K01658) [EC 4.1.3.27]
* pectate lyase (pel, K01728) [EC 4.2.2.2]
* long-chain-fatty-acid---CoA ligase (ACSL, fadD, K01897) [EC 6.2.1.3]: human ACSL1, ACSL3, ACSL4, ACSL6, ACSL5; budding yeast FAA2, FAA3, FAA4, FAA1; E. coli fadD
* branched-chain amino acid transport system ATP-binding protein (livG, K01995): E. coli livG
* branched-chain amino acid transport system ATP-binding protein (livF, K01996): E. coli livF
* branched-chain amino acid transport system permease protein (livH, K01997): E. coli livH
* branched-chain amino acid transport system permease protein (livM, K01998): E. coli livM
* branched-chain amino acid transport system substrate-binding protein (livK, K01999): E. coli livK, livJ
* peptide/nickel transport system ATP-binding protein (ddpD, K02031): E. coli ddpD
* peptide/nickel transport system ATP-binding protein (ddpF, K02032): E. coli ddpF
* peptide/nickel transport system permease protein (ABC.PE.P, K02033): E. coli ddpB
* peptide/nickel transport system permease protein (ABC.PE.P1, K02034): E. coli ddpC
* peptide/nickel transport system substrate-binding protein (ABC.PE.S, K02035): E. coli ddpA, ygiS
* putative spermidine/putrescine transport system ATP-binding protein (ABC.SP.A, K02052): E. coli ydcT
* putative spermidine/putrescine transport system permease protein (ABC.SP.P, K02053): E. coli ydcV
* putative spermidine/putrescine transport system permease protein (ABC.SP.P1, K02054): E. coli ydcU
* putative spermidine/putrescine transport system substrate-binding protein (ABC.SP.S, K02055): E. coli ydcS
* competence protein ComK (comK, K02250)
* competence protein ComQ (comQ, K02251)
* competence protein ComS (comS, K02252)
* competence protein ComX (comX, K02253)
* flagellar transcriptional activator FlhC (flhC, K02402): E. coli flhC
* flagellar transcriptional activator FlhD (flhD, K02403): E. coli flhD
* two-component system, response regulator, stage 0 sporulation protein F (spo0F, K02490)
* preprotein translocase subunit SecA (secA, K03070) [EC 7.4.2.8]: E. coli secA
* preprotein translocase subunit SecB (secB, K03071): E. coli secB
* preprotein translocase subunit SecE (secE, K03073): E. coli secE
* preprotein translocase subunit SecG (secG, K03075): E. coli secG
* preprotein translocase subunit SecY (secY, K03076): E. coli secY
* signal recognition particle subunit SRP54 (SRP54, ffh, K03106) [EC 3.6.5.4]: human SRP54; budding yeast SRP54; E. coli ffh
* fused signal recognition particle receptor (ftsY, K03110): E. coli ftsY
* preprotein translocase subunit YajC (yajC, K03210): E. coli yajC
* YidC/Oxa1 family membrane protein insertase (yidC, spoIIIJ, K03217): human OXA1L; budding yeast OXA1; E. coli yidC
* long-chain-fatty-acyl-CoA reductase (luxC, K03400) [EC 1.2.1.50]
* host factor-I protein (hfq, K03666): E. coli hfq
* long-chain-fatty-acid---luciferin-component ligase (luxE, K06046) [EC 6.2.1.19]
* phosphatase RapA inhibitor (phrA, K06352)
* phosphatase RapC regulator (phrC, K06353)
* phosphatase RapE regulator (phrE, K06354)
* phosphatase RapF regulator (phrF, K06355)
* phosphatase RapG regulator (phrG, K06356)
* phosphatase RapK regulator (phrK, K06358)
* response regulator aspartate phosphatase A (stage 0 sporulation protein L) (rapA, spo0L, K06359) [EC 3.1.-.-]
* response regulator aspartate phosphatase B (rapB, K06360) [EC 3.1.-.-]
* response regulator aspartate phosphatase C (rapC, K06361) [EC 3.1.-.-]
* response regulator aspartate phosphatase E (rapE, K06363) [EC 3.1.-.-]
* response regulator aspartate phosphatase F (rapF, K06364) [EC 3.1.-.-]
* response regulator aspartate phosphatase G (rapG, K06365) [EC 3.1.-.-]
* response regulator aspartate phosphatase H (rapH, K06366) [EC 3.1.-.-]
* response regulator aspartate phosphatase K (rapK, K06369) [EC 3.1.-.-]
* stage 0 sporulation protein B (sporulation initiation phosphotransferase) (spo0B, K06375) [EC 2.7.-.-]
* trans-2,3-dihydro-3-hydroxyanthranilate isomerase (phzF, K06998) [EC 5.3.3.17]
* S-ribosylhomocysteine lyase (luxS, K07173) [EC 4.4.1.21]: E. coli luxS
* type IV secretion system protein TrbL (trbL, K07344)
* two-component system, OmpR family, sensor histidine kinase QseC (qseC, K07645) [EC 2.7.13.3]: E. coli qseC
* two-component system, OmpR family, response regulator QseB (qseB, K07666): E. coli qseB
* two-component system, OmpR family, KDP operon response regulator KdpE (kdpE, K07667): E. coli kdpE
* two-component system, NarL family, sensor histidine kinase ComP (comP, K07680) [EC 2.7.13.3]
* two-component system, NarL family, competent response regulator ComA (comA, K07691)
* two-component system, NarL family, response regulator DegU (degU, K07692)
* two-component system, response regulator, stage 0 sporulation protein A (spo0A, K07699)
* two-component system, LytTR family, sensor histidine kinase AgrC (agrC, blpH, K07706) [EC 2.7.13.3]
* two-component system, LytTR family, response regulator AgrA (agrA, blpR, K07707)
* two-component system, NtrC family, sensor histidine kinase GlrK (glrK, qseE, K07711) [EC 2.7.13.3]: E. coli glrK
* two-component system, NtrC family, response regulator GlrR (glrR, qseF, K07715): E. coli glrR
* LuxR family transcriptional regulator, capsular biosynthesis positive transcription factor (rcsA, K07781): E. coli rcsA
* LuxR family transcriptional regulator, quorum-sensing system regulator SdiA (sdiA, K07782): E. coli sdiA
* AgrD protein (agrD, K07800)
* accessory gene regulator B (agrB, K07813)
* 3-hydroxy-5-phosphonooxypentane-2,4-dione thiolase (lsrF, K08321) [EC 2.3.1.245]: E. coli lsrF
* coccolysin (gelE, K08605) [EC 3.4.24.30]
* LasA protease (lasA, K08642) [EC 3.4.24.-]
* neutral peptidase B (nprB, K08777) [EC 3.4.24.-]
* Fur family transcriptional regulator, zinc uptake regulator (zur, K09823): E. coli zur
* bacterial/archaeal transporter family-2 protein (TC.BAT2, K09936): E. coli ydcZ
* AI-2 transport system substrate-binding protein (lsrB, K10555): E. coli lsrB
* AI-2 transport system permease protein (lsrC, K10556): E. coli lsrC
* AI-2 transport system permease protein (lsrD, K10557): E. coli lsrD
* AI-2 transport system ATP-binding protein (lsrA, ego, K10558): E. coli lsrA
* two-component system, sensor histidine kinase RpfC (rpfC, K10715) [EC 2.7.13.3]
* oligopeptide transport system ATP-binding protein (oppF, K10823): E. coli oppF
* two-component system, autoinducer 2 sensor kinase/phosphatase LuxQ (luxQ, K10909) [EC 2.7.13.3, 3.1.3.-]
* autoinducer 2-binding periplasmic protein LuxP (luxP, K10910)
* two-component system, phosphorelay protein LuxU (luxU, K10911)
* two-component system, repressor protein LuxO (luxO, K10912)
* TetR/AcrR family transcriptional regulator, hemagglutinin/protease regulatory protein (hapR, luxR, K10913)
* CRP/FNR family transcriptional regulator, cyclic AMP receptor protein (crp, K10914): E. coli crp
* CAI-1 autoinducer synthase (cqsA, K10915) [EC 2.3.-.-]
* two-component system, CAI-1 autoinducer sensor kinase/phosphatase CqsS (cqsS, K10916) [EC 2.7.13.3, 3.1.3.-]
* PadR family transcriptional regulator, regulatory protein AphA (aphA, K10917)
* shiga toxin subunit A (stxA, K11006)
* shiga toxin subunit B (stxB, K11007)
* thiol-activated cytolysin (slo, hly, K11031)
* non-hemolytic enterotoxin A (nheA, K11033)
* non-hemolytic enterotoxin B/C (nheBC, K11034)
* hemolysin BL binding component (hblAB, K11035)
* hemolysin BL lytic component L2 (hblC, K11036)
* hemolysin BL lytic component L1 (hblD, K11037)
* delta-hemolysin (hld, K11039)
* toxin A/B (tcdAB, K11063)
* autoinducer-2 kinase (lsrK, K11216) [EC 2.7.1.189]: E. coli lsrK
* (4S)-4-hydroxy-5-phosphonooxypentane-2,3-dione isomerase (lsrG, K11530) [EC 5.3.1.32]: E. coli lsrG
* lsr operon transcriptional repressor (lsrR, K11531): E. coli lsrR
* diaminohydroxyphosphoribosylaminopyrimidine deaminase / 5-amino-6-(5-phosphoribosylamino)uracil reductase (ribD, K11752) [EC 3.5.4.26, 1.1.1.193]: E. coli ribD
* SecD/SecF fusion protein (secDF, K12257)
* ATP-binding cassette, subfamily C, bacterial, competence factor transporting protein (comA, K12292) [EC 3.4.22.-]
* competence factor transport accessory protein ComB (comB, K12293)
* two-component system, LytTR family, sensor histidine kinase ComD (comD, K12294) [EC 2.7.13.3]
* two-component system, LytTR family, response regulator ComE (comE, K12295)
* competence protein ComX (comX1_2, K12296)
* competence-stimulating peptide (comC, K12415)
* Tir-cytoskeleton coupling protein (tccP, K12789)
* rhamnosyltransferase (rfbF, rhlC, K12990) [EC 2.4.1.-]
* acyl homoserine lactone synthase (lasI, K13060) [EC 2.3.1.184]
* acyl homoserine lactone synthase (rhlI, phzI, K13061) [EC 2.3.1.184]
* acyl homoserine lactone synthase (ainS, luxM, K13062) [EC 2.3.1.184]
* 2-amino-4-deoxychorismate synthase (phzE, K13063) [EC 2.6.1.86]
* N-acyl homoserine lactone hydrolase (ahlD, aiiA, K13075) [EC 3.1.1.81]
* two-component system, response regulator RpfG (rpfG, K13815)
* DSF synthase (rpfF, K13816)
* c-di-GMP phosphodiesterase Gmr (gmr, pdeR, K14051) [EC 3.1.4.52]: E. coli pdeR
* serine protease (K14645) [EC 3.4.21.-]
* two-component system, OmpR family, sensor histidine kinase CiaH (ciaH, K14982) [EC 2.7.13.3]
* two-component system, OmpR family, response regulator CiaR (ciaR, K14983)
* oligopeptide transport system substrate-binding protein (oppA, mppA, K15580): E. coli oppA, mppA
* oligopeptide transport system permease protein (oppB, K15581): E. coli oppB
* oligopeptide transport system permease protein (oppC, K15582): E. coli oppC
* oligopeptide transport system ATP-binding protein (oppD, K15583): E. coli oppD
* surfactin/lichenysin synthetase A (srfAA, licA, K15654)
* surfactin/lichenysin synthetase B (srfAB, licB, K15655)
* surfactin/lichenysin synthetase C (srfAC, licC, K15656)
* external thioesterase TEII (srfATE, srfAD, K15657)
* two-component system, autoinducer 1 sensor kinase/phosphatase LuxN (luxN, K15850) [EC 2.7.13.3, 3.1.3.-]
* quorum regulatory RNA Qrr (qrr, K15851)
* LuxR family transcriptional regulator, transcriptional activator of the bioluminescence operon (luxR, vanR, K15852)
* acyl transferase (luxD, K15853) [EC 2.3.1.-]
* alkanal monooxygenase beta chain (luxB, K15854) [EC 1.14.14.3]
* phospholipase C / alpha-toxin (plc, cpa, K16619) [EC 3.1.4.3]
* 2-heptyl-3-hydroxy-4(1H)-quinolone synthase (pqsH, K17940) [EC 1.14.13.182]
* anthranilate-CoA ligase (pqsA, K18000) [EC 6.2.1.32]
* 2-heptyl-4(1H)-quinolone synthase subunit PqsB (pqsB, K18001) [EC 2.3.1.230]
* 2-heptyl-4(1H)-quinolone synthase subunit PqsC (pqsC, K18002) [EC 2.3.1.230]
* anthraniloyl-CoA anthraniloyltransferase (pqsD, K18003) [EC 2.3.1.262]
* acyl-homoserine lactone synthase (bjaI, rpaI, K18096) [EC 2.3.1.228, 2.3.1.229, 2.3.1.-]
* LuxR family transcriptional regulator, quorum-sensing system regulator BjaR1 (bjaR1, rpaR, K18098)
* LuxR family transcriptional regulator, quorum-sensing system regulator RhlR (rhlR, phzR, K18099)
* rhamnosyltransferase subunit A (rhlA, K18100) [EC 2.4.1.-]
* rhamnosyltransferase subunit B (rhlB, K18101) [EC 2.4.1.-]
* outer membrane protein, multidrug efflux system (oprM, emhC, K18139)
* LuxR family transcriptional regulator, quorum-sensing system regulator LasR (lasR, K18304)
* membrane fusion protein, multidrug efflux system (mexH, K18306)
* multidrug efflux pump (mexI, K18307)
* (5R)-carbapenem-3-carboxylate synthase (cpmC, carC, K18315) [EC 1.14.20.3]
* carbapenam-3-carboxylate synthase (cpmA, carA, K18316) [EC 6.3.3.6]
* carboxymethylproline synthase (cpmB, carB, K18317) [EC 2.3.1.226]
* carbapenem biosynthesis protein, putative proline dehydrogenase (cpmD, carD, K18318) [EC 1.5.-.-]
* carbapenem biosynthesis protein CpmE (cpmE, carE, K18319)
* LuxR family transcriptional regulator, quorum-sensing system regulator SolR (solR, cepR, K19666)
* LuxR family transcriptional regulator, quorum-sensing system regulator CciR (cciR, K19731)
* LuxR family transcriptional regulator, activator of conjugal transfer of Ti plasmids (traR, K19732)
* LuxR family transcriptional regulator, quorum-sensing system regulator SinR (sinR, avsR, K19733)
* LuxR family transcriptional regulator, quorum-sensing system regulator ExpR (expR, K19734)
* LysR family transcriptional regulator, quorum-sensing system regulator MvfR (mvfR, pqsR, K19735)
* tryptophan oxidase VioA (vioA, K20086) [EC 1.4.3.-]
* violacein biosynthesis protein VioB (vioB, K20087)
* violacein biosynthesis protein VioE (vioE, K20088)
* protodeoxyviolaceinate monooxygenase (vioD, K20089) [EC 1.14.13.217]
* violacein synthase (vioC, K20090) [EC 1.14.13.224]
* acyl homoserine lactone synthase (cinI, K20248) [EC 2.3.1.184]
* acyl homoserine lactone synthase (raiI, K20249) [EC 2.3.1.184]
* acyl homoserine lactone synthase (cciI, K20250) [EC 2.3.1.184]
* LuxR family transcriptional regulator, quorum-sensing system regulator CinR (cinR, K20252)
* LuxR family transcriptional regulator, quorum-sensing system regulator BisR (bisR, K20253)
* flavin reductase (luxG, K20256) [EC 1.-.-.-]
* 2-aminobenzoylacetyl-CoA thioesterase (pqsE, K20257) [EC 3.1.2.32]
* PA-I galactophilic lectin (lecA, K20258)
* PA-IIL fucose-binding lectin (lecB, K20259)
* phenazine biosynthesis protein (phzA_B, K20260)
* trans-2,3-dihydro-3-hydroxyanthranilic acid synthase (phzD, K20261) [EC 3.3.2.15]
* dihydrophenazinedicarboxylate synthase (phzG, K20262) [EC 1.10.3.16]
* two-component system, NarL family, sensor histidine kinase FusK (fusK, K20263) [EC 2.7.13.3]
* two-component system, NarL family, response regulator FusR (fusR, K20264)
* glutamate:GABA antiporter (gadC, K20265): E. coli gadC
* type IV secretion system protein TrbJ (trbJ, K20266)
* type IV secretion system protein TrbH (trbH, K20267)
* rhizosphere induced protein (rhiA, K20268)
* rhizosphere induced protein (rhiB, K20269)
* rhizosphere induced protein (rhiC, K20270)
* DeoR family transcriptional regulator, repressor of opine catabolism and conjugal transfer (accR, K20271)
* TraR antiactivator (traM, K20272)
* zinc metalloprotease ZmpA (zmpA, K20273)
* zinc metalloprotease ZmpB (zmpB, K20274)
* nematocidal protein AidA (aidA, K20275)
* large repetitive protein (bapA, K20276)
* mannose-binding lectin (bcl, K20277)
* mutacin IV (nlmA, K20321)
* mutacin IV (nlmB, K20322)
* mutacin V (nlmC, cipB, K20323)
* mutacin VI (nlmD, K20324)
* TetR/AcrR family transcriptional regulator, Clp-modulated transcription factor (fhrR, K20325)
* protein XagA (xagA, K20326)
* glycosyltransferase XagB (xagB, K20327)
* membrane protein XagC (xagC, K20328)
* IclR family transcriptional regulator, positive regulator for flagellar biogenesis (qsmR, K20329)
* LuxR family transcriptional regulator, activator of tox operons (toxJ, K20330)
* toxoflavin synthase (toxA, K20331) [EC 2.1.1.349]
* toxoflavin biosynthesis protein ToxC (toxC, K20332)
* toxoflavin biosynthesis protein ToxD (toxD, K20333)
* LuxR family transcriptional regulator, quorum-sensing system regulator CviR (cviR, K20334)
* phenol-soluble modulin alpha 1/2 (psmA1_2, K20335)
* phenol-soluble modulin alpha 3 (psmA3, K20336)
* phenol-soluble modulin beta (psmB, K20337)
* MarR family transcriptional regulator, global regulator for virulence (rot, K20338)
* two-component system, LytTR family, sensor histidine kinase AgrC2 (agrC2, K20339) [EC 2.7.13.3]
* two-component system, LytTR family, response regulator AgrA2 (agrA2, K20340)
* immunity protein (blpL, cipI, K20341)
* HTH-type transcriptional regulator, regulator for ComX (comR, K20342)
* peptide pheromone BlpC (blpC, K20343)
* ATP-binding cassette, subfamily C, bacteriocin exporter (blpA, lagD, K20344)
* membrane fusion protein, peptide pheromone/bacteriocin exporter (blpB, K20345)
* HTH-type transcriptional regulator, SHP2-responsive activator (rgg2, K20373)
* HTH-type transcriptional regulator, SHP3-responsive repressor (rgg3, K20374)
* HTH-type transcriptional regulator, pheromone-responsive regulator (ropB, rgg1, K20375)
* peptide inhibitor iCF10 (prgQ, K20376)
* HTH-type transcriptional regulator, major conjugation operon repressor (prgX, K20377)
* sex pheromone inhibitor iAD1 (iad1, K20378)
* sex pheromone cAD1 (cad, K20379)
* HTH-type transcriptional regulator, pheromone-responsive repressor (traA, K20380)
* regulatory protein (traE1, K20381)
* aggregation substance (asa1, K20382)
* CylL-L protein (cylLL, K20383)
* CylL-S protein (cylLS, K20384)
* CylM protein (cylM, K20385)
* ATP-binding cassette, subfamily B, bacterial CylB (cylB, K20386)
* regulatory protein CylR1 (cylR1, K20387)
* HTH-type transcriptional regulator, cytolysin regulator (cylR2, K20388)
* phosphatase RapH regulator (phrH, K20389)
* regulatory peptide PapR (papR, K20390)
* HTH-type transcriptional regulator, pleiotropic regulator of extracellular virulence genes (plcR, K20391)
* HTH-type transcriptional regulator, quorum sensing regulator NprR (nprR, nprA, K20480)
* regulatory peptide NprX (nprX, nprRB, K20481)
* lantibiotic bacteriocin (nisA, spaS, K20482)
* class I lanthipeptide synthase (lanB, nisB, K20483) [EC 3.13.2.4]
* class I lanthipeptide synthase (lanC, nisC, K20484) [EC 3.13.2.4]
* ATP-binding cassette, subfamily B, bacterial NisT/SpaT (nisT, spaT, K20485)
* lantibiotic leader peptide-processing serine protease (nisP, epiP, K20486) [EC 3.4.21.-]
* two-component system, OmpR family, lantibiotic biosynthesis sensor histidine kinase NisK/SpaK (nisK, spaK, K20487) [EC 2.7.13.3]
* two-component system, OmpR family, lantibiotic biosynthesis response regulator NisR/SpaR (nisR, spaR, K20488)
* lantibiotic immunity protein (nisI, K20489)
* lantibiotic transport system ATP-binding protein (nisF, spaF, K20490)
* lantibiotic transport system permease protein (nisE, spaE, K20491)
* lantibiotic transport system permease protein (nisG, spaG, K20492)
* lantibiotic transport system permease protein (epiG, K20494)
* type IV secretion system protein TrbB (trbB, K20527) [EC 7.4.2.8]
* type IV secretion system protein TrbC (trbC, K20528)
* type IV secretion system protein TrbD (trbD, K20529)
* type IV secretion system protein TrbE (trbE, K20530) [EC 7.4.2.8]
* type IV secretion system protein TrbF (trbF, K20531)
* type IV secretion system protein TrbG (trbG, K20532)
* type IV secretion system protein TrbI (trbI, K20533)
* IclR family transcriptional regulator, blcABC operon repressor (blcR, K20539)
* LuxR family transcriptional regulator, quorum-sensing system regulator CepR2 (cepR2, K20540)
* transcriptional regulator of LEE operons (ler, K20552)
* small regulatory RNA RNAIII (rnaIII, K20554)
* type IV secretion system protein TrbK (trbK, K20555)
* acyl homoserine lactone synthase (luxI, K22954) [EC 2.3.1.184]
* acyl homoserine lactone synthase (traI, avsI, K22955) [EC 2.3.1.184]
* acyl homoserine lactone synthase (expI, esaI, K22956) [EC 2.3.1.184]
* acyl homoserine lactone synthase (cviI, K22957) [EC 2.3.1.184]
* acyl homoserine lactone synthase (sinI, avsI, K22968) [EC 2.3.1.184]
* competence-stimulating peptide (comC, K23133)
* LuxR family transcriptional regulator, quorum-sensing system regulator RaiR (raiR, K25873)

Compounds
* Oxygen (C00007)
* Orthophosphate (C00009)
* Sulfate (C00059)
* Succinate semialdehyde (C00232)
* 4-Aminobutanoate (C00334)
* L-Noradrenaline (C00547)
* L-Adrenaline (C00788)
* L-Fucose (C01019)
* N-Butyryl-L-homoserine lactone (C11837)
* N-(3-Oxooctanoyl)homoserine lactone (C11841)
* N-Heptanoylhomoserine lactone (C11844)
* N-(3-Hydroxy-7-cis-tetradecenoyl)homoserine lactone (C11845)
* 2-Heptyl-3-hydroxy-quinolone (C11848)
* AI-2 (C16421)
* 3',5'-Cyclic diGMP (C16463)
* CAI-1 (C16640)
* N-Acyl-L-homoserine lactone (C18049)
* cis-11-Methyl-2-dodecenoic acid (C18206)
* 2-Heptyl-4(1H)-quinolone (C20643)
* N-(4-Coumaroyl)-L-homoserine lactone (C20677)
* (4S)-4-Hydroxy-5-phosphooxypentane-2,3-dione (C20959)
* N-(3-Hydroxybutanoyl)-L-homoserine lactone (C21195)
* N-Hexanoyl-L-homoserine lactone (C21197)
* N-(3-Oxohexanoyl)-L-homoserine lactone (C21198)
* N-Octanoyl-L-homoserine lactone (C21199)
* N-3-Hydroxyoctanoyl-L-homoserine lactone (C21200)
* N-3-Oxo-dodecanoyl-L-homoserine lactone (C21201)
* cis-2-Dodecenoic acid (C21202)
* AIP-1 (C21220)
* CSP (C21221)
* CSP (C21222)
* Blp (C21223)
* SHP2 (C21224)
* SHP3 (C21225)
* cCF10 (C21226)
* iCF10 (C21227)
* cAD1 (C21228)
* iAD1 (C21229)
* ComX pheromone (C21230)
* PhrA pentapeptide (C21231)
* PhrC pentapeptide (C21232)
* PhrE pentapeptide (C21233)
* PhrF pentapeptide (C21234)
* PhrG pentapeptide (C21235)
* PhrH pentapeptide (C21236)
* PhrK pentapeptide (C21237)
* NprX peptide (C21238)
* PapR peptide (C21239)
* AIP-2 (C21241)
* AIP-3 (C21242)
* AIP-4 (C21243)
* AgrD peptide (C21244)
* AgrD1 peptide (C21245)
* GBAP (C21246)
* R-THMF (C21382)

Name of this pathway: Quorum sensing
KEGG reference pathway map02024
Class: Cellular Processes > Cellular community - prokaryotes

Quorum sensing (QS) is a regulatory system that allows bacteria to share information about cell density and adjust gene expression accordingly. All QS bacteria produce and release chemical signal molecules called autoinducers (AIs) that increase in concentration as a function of cell density. The most commonly studied AIs belong to one of the following three categories: acylated homoserine lactones, also referred to as AI-1, used by Gram-negative bacteria; peptide signals, used by Gram-positive bacteria; and AI-2, used by both Gram-negative and Gram-positive bacteria. QS can be divided into at least 4 steps: production of AIs by the bacterial cell; release of AIs, either actively or passively, into the surrounding environment; recognition of AIs by specific receptors; and leading to changes in gene regulation once they exceed a threshold concentration. The processes controlled by QS include virulence, competence, conjugation, antibiotic production, motility, sporulation, and biofilm formation.

Related pathways
* Phenazine biosynthesis (map00405)
* Flagellar assembly (map02040)
* Pathogenic Escherichia coli infection (map05130)

Cross-references
* GO: 0009372

References
* Pereira CS et al. AI-2-mediated signalling in bacteria. FEMS Microbiol Rev 37:156-81 (2013) doi:10.1111/j.1574-6976.2012.00345.x
* Verma SC and Miyashiro T. Quorum sensing in the squid-Vibrio symbiosis. Int J Mol Sci 14:16386-401 (2013) doi:10.3390/ijms140816386
* Norsworthy AN and Visick KL. Gimme shelter: how Vibrio fischeri successfully navigates an animal's multiple environments. Front Microbiol 4:356 (2013) doi:10.3389/fmicb.2013.00356
* Papaioannou E et al. Choosing an appropriate infection model to study quorum sensing inhibition in Pseudomonas infections. Int J Mol Sci 14:19309-40 (2013) doi:10.3390/ijms140919309
* Heeb S et al. Quinolones: from antibiotics to autoinducers. FEMS Microbiol Rev 35:247-74 (2011) doi:10.1111/j.1574-6976.2010.00247.x
* Rasamiravaka T et al. The formation of biofilms by Pseudomonas aeruginosa: a review of the natural and synthetic compounds interfering with control mechanisms. Biomed Res Int 2015:759348 (2015) doi:10.1155/2015/759348
* Whiteley M and Greenberg EP. Promoter specificity elements in Pseudomonas aeruginosa quorum-sensing-controlled genes. J Bacteriol 183:5529-34 (2001) doi:10.1128/JB.183.19.5529-5534.2001
* Chin-A-Woeng TF et al. Phenazine-1-carboxamide production in the biocontrol strain Pseudomonas chlororaphis PCL1391 is regulated by multiple factors secreted into the growth medium. Mol Plant Microbe Interact 14:969-79 (2001) doi:10.1094/MPMI.2001.14.8.969
* Hughes DT et al. The QseC adrenergic signaling cascade in Enterohemorrhagic E. coli (EHEC). PLoS Pathog 5:e1000553 (2009) doi:10.1371/journal.ppat.1000553
* Njoroge J and Sperandio V. Enterohemorrhagic Escherichia coli virulence regulation by two bacterial adrenergic kinases, QseC and QseE. Infect Immun 80:688-703 (2012) doi:10.1128/IAI.05921-11
* Pacheco AR et al. Fucose sensing regulates bacterial intestinal colonization. Nature 492:113-7 (2012) doi:10.1038/nature11623
* Hirakawa H et al. Antisense RNA that affects Rhodopseudomonas palustris quorum-sensing signal receptor expression. Proc Natl Acad Sci U S A 109:12141-6 (2012) doi:10.1073/pnas.1200243109
* Danino VE et al. Recipient-induced transfer of the symbiotic plasmid pRL1JI in Rhizobium leguminosarum bv. viciae is regulated by a quorum-sensing relay. Mol Microbiol 50:511-25 (2003) doi:10.1046/j.1365-2958.2003.03699.x
* Wisniewski-Dye F and Downie JA. Quorum-sensing in Rhizobium. Antonie Van Leeuwenhoek 81:397-407 (2002) doi:10.1023/A:1020501104051
* Rodelas B et al. Analysis of quorum-sensing-dependent control of rhizosphere-expressed (rhi) genes in Rhizobium leguminosarum bv. viciae. J Bacteriol 181:3816-23 (1999) doi:10.1128/JB.181.12.3816-3823.1999
* Lang J and Faure D. Functions and regulation of quorum-sensing in Agrobacterium tumefaciens. Front Plant Sci 5:14 (2014) doi:10.3389/fpls.2014.00014
* Planamente S et al. In planta fitness-cost of the Atu4232-regulon encoding for a selective GABA-binding sensor in Agrobacterium. Commun Integr Biol 6:e23692 (2013) doi:10.4161/cib.23692
* Barnard AM and Salmond GP. Quorum sensing in Erwinia species. Anal Bioanal Chem 387:415-23 (2007) doi:10.1007/s00216-006-0701-1
* Barnard AM et al. Quorum sensing, virulence and secondary metabolite production in plant soft-rotting bacteria. Philos Trans R Soc Lond B Biol Sci 362:1165-83 (2007) doi:10.1098/rstb.2007.2042
* Carlier A et al. Identification and characterization of three novel EsaI/EsaR quorum-sensing controlled stewartan exopolysaccharide biosynthetic genes in Pantoea stewartii ssp. stewartii. Mol Microbiol 74:903-13 (2009) doi:10.1111/j.1365-2958.2009.06906.x
* Beck von Bodman S and Farrand SK. Capsular polysaccharide biosynthesis and pathogenicity in Erwinia stewartii require induction by an N-acylhomoserine lactone autoinducer. J Bacteriol 177:5000-8 (1995) PMID:7665477
* O'Grady EP et al. Reciprocal regulation by the CepIR and CciIR quorum sensing systems in Burkholderia cenocepacia. BMC Genomics 10:441 (2009) doi:10.1186/1471-2164-10-441
* Malott RJ et al. Characterization of the cciIR quorum-sensing system in Burkholderia cenocepacia. Infect Immun 73:4982-92 (2005) doi:10.1128/IAI.73.8.4982-4992.2005
* Deng Y et al. Cis-2-dodecenoic acid receptor RpfR links quorum-sensing signal perception with regulation of virulence through cyclic dimeric guanosine monophosphate turnover. Proc Natl Acad Sci U S A 109:15479-84 (2012) doi:10.1073/pnas.1205037109
* Suppiger A et al. Two quorum sensing systems control biofilm formation and virulence in members of the Burkholderia cepacia complex. Virulence 4:400-9 (2013) doi:10.4161/viru.25338
* Deng Y et al. Listening to a new language: DSF-based quorum sensing in Gram-negative bacteria. Chem Rev 111:160-73 (2011) doi:10.1021/cr100354f
* Ryan RP and Dow JM. Communication with a growing family: diffusible signal factor (DSF) signaling in bacteria. Trends Microbiol 19:145-52 (2011) doi:10.1016/j.tim.2010.12.003
* Kim J et al. Quorum sensing and the LysR-type transcriptional activator ToxR regulate toxoflavin biosynthesis and transport in Burkholderia glumae. Mol Microbiol 54:921-34 (2004) doi:10.1111/j.1365-2958.2004.04338.x
* Kim J et al. Regulation of polar flagellum genes is mediated by quorum sensing and FlhDC in Burkholderia glumae. Mol Microbiol 64:165-79 (2007) doi:10.1111/j.1365-2958.2007.05646.x
* Stauff DL and Bassler BL. Quorum sensing in Chromobacterium violaceum: DNA recognition and gene regulation by the CviR receptor. J Bacteriol 193:3871-8 (2011) doi:10.1128/JB.05125-11
* Chen G et al. A strategy for antagonizing quorum sensing. Mol Cell 42:199-209 (2011) doi:10.1016/j.molcel.2011.04.003
* Hao G and Burr TJ. Regulation of long-chain N-acyl-homoserine lactones in Agrobacterium vitis. J Bacteriol 188:2173-83 (2006) doi:10.1128/JB.188.6.2173-2183.2006
* Savka MA et al. LasR receptor for detection of long-chain quorum-sensing signals: identification of N-acyl-homoserine lactones encoded by the avsI locus of Agrobacterium vitis. Curr Microbiol 62:101-10 (2011) doi:10.1007/s00284-010-9679-1
* Le KY and Otto M. Quorum-sensing regulation in staphylococci-an overview. Front Microbiol 6:1174 (2015) doi:10.3389/fmicb.2015.01174
* Queck SY et al. RNAIII-independent target gene control by the agr quorum-sensing system: insight into the evolution of virulence regulation in Staphylococcus aureus. Mol Cell 32:150-8 (2008) doi:10.1016/j.molcel.2008.08.005
* Darkoh C et al. Toxin synthesis by Clostridium difficile is regulated through quorum signaling. MBio 6:e02569 (2015) doi:10.1128/mBio.02569-14
* Vidal JE et al. The CpAL quorum sensing system regulates production of hemolysins CPA and PFO to build Clostridium perfringens biofilms. Infect Immun 83:2430-42 (2015) doi:10.1128/IAI.00240-15
* Ohtani K et al. Virulence gene regulation by the agr system in Clostridium perfringens. J Bacteriol 191:3919-27 (2009) doi:10.1128/JB.01455-08
* Li YH and Tian X. Quorum sensing and bacterial social interactions in biofilms. Sensors (Basel) 12:2519-38 (2012) doi:10.3390/s120302519
* Berg KH et al. Properties and biological role of streptococcal fratricins. Appl Environ Microbiol 78:3515-22 (2012) doi:10.1128/AEM.00098-12
* Conrads G et al. Comparing the cariogenic species Streptococcus sobrinus and S. mutans on whole genome level. J Oral Microbiol 6:26189 (2014) doi:10.3402/jom.v6.26189
* Jimenez JC and Federle MJ. Quorum sensing in group A Streptococcus. Front Cell Infect Microbiol 4:127 (2014) doi:10.3389/fcimb.2014.00127
* Cook LC and Federle MJ. Peptide pheromone signaling in Streptococcus and Enterococcus. FEMS Microbiol Rev 38:473-92 (2014) doi:10.1111/1574-6976.12046
* Podbielski A and Leonard BA. The group A streptococcal dipeptide permease (Dpp) is involved in the uptake of essential amino acids and affects the expression of cysteine protease. Mol Microbiol 28:1323-34 (1998) PMID:9680220
* Podbielski A et al. Molecular characterization of group A streptococcal (GAS) oligopeptide permease (opp) and its effect on cysteine protease production. Mol Microbiol 21:1087-99 (1996) PMID:8885277
* Anbalagan S et al. Growth phase-dependent modulation of Rgg binding specificity in Streptococcus pyogenes. J Bacteriol 194:3961-71 (2012) doi:10.1128/JB.06709-11
* Clewell DB. Tales of conjugation and sex pheromones: A plasmid and enterococcal odyssey. Mob Genet Elements 1:38-54 (2011) doi:10.4161/mge.1.1.15409
* Wardal E et al. Complex nature of enterococcal pheromone-responsive plasmids. Pol J Microbiol 59:79-87 (2010)
* Roux A et al. Microbial telesensing: probing the environment for friends, foes, and food. Cell Host Microbe 6:115-24 (2009) doi:10.1016/j.chom.2009.07.004
* Slamti L et al. Quorum sensing in Bacillus thuringiensis is required for completion of a full infectious cycle in the insect. Toxins (Basel) 6:2239-55 (2014) doi:10.3390/toxins6082239
* Lopez D and Kolter R. Extracellular signals that define distinct and coexisting cell fates in Bacillus subtilis. FEMS Microbiol Rev 34:134-49 (2010) doi:10.1111/j.1574-6976.2009.00199.x
* Stephenson S et al. Molecular analysis of Phr peptide processing in Bacillus subtilis. J Bacteriol 185:4861-71 (2003) doi:10.1128/JB.185.16.4861-4871.2003
* Lanigan-Gerdes S et al. Identification of subtilisin, Epr and Vpr as enzymes that produce CSF, an extracellular signalling peptide of Bacillus subtilis. Mol Microbiol 65:1321-33 (2007) doi:10.1111/j.1365-2958.2007.05869.x
* Kleerebezem M. Quorum sensing control of lantibiotic production; nisin and subtilin autoregulate their own biosynthesis. Peptides 25:1405-14 (2004) doi:10.1016/j.peptides.2003.10.021
* Rutherford ST and Bassler BL. Bacterial quorum sensing: its role in virulence and possibilities for its control. Cold Spring Harb Perspect Med 2:a012427 (2012) doi:10.1101/cshperspect.a012427
* LaSarre B and Federle MJ. Exploiting quorum sensing to confuse bacterial pathogens. Microbiol Mol Biol Rev 77:73-111 (2013) doi:10.1128/MMBR.00046-12
* Sifri CD. Healthcare epidemiology: quorum sensing: bacteria talk sense. Clin Infect Dis 47:1070-6 (2008) doi:10.1086/592072
* PubMed ids linked to this entry: 10368158, 11497469, 11544214, 12448738, 12897006, 14617175, 15374644, 15522077, 16041013, 16513747, 16943991, 17360277, 17376080, 17666034, 18781869, 18851841, 19363118, 19683678, 19696934, 19761612, 19843225, 20030732, 20514483, 20734751, 20738404, 21166386, 21227698, 21504831, 21622734, 22016844, 22144490, 22407687, 22636768, 22712853, 22736963, 22778415, 22949660, 23125205, 23160491, 23471618, 23710277, 23799665, 23965960, 24065108, 24118108, 24348467, 24550924, 25089349, 25309879, 25475081, 25714717, 25824838, 25866808, 26579084, 7665477, 9680220, 8885277
